Organism: Vibrionales
Source: RegPrecise 3
Regulator type: Transcription factor
Regulation mode: repressor
Genomes: Vibrio vulnificus CMCP6 (4 genes); Vibrio parahaemolyticus RIMD 2210633 (4 genes); Vibrio cholerae O1 biovar eltor str. N16961 (4 genes); Photobacterium profundum SS9 (4 genes); Vibrio fischeri ES114 (4 genes); Vibrio angustum S14 (4 genes); Vibrio salmonicida LFI1238 (4 genes); Vibrio shilonii AK1 (4 genes); Vibrio splendidus LGP32 (4 genes); Vibrio harveyi ATCC BAA-1116 (4 genes)
Most common sites: GCTGAATCCTTTCAGC, ACTGAATCGATTCAGC, GCTGAAAGGATTCAGC, GCTGAATCGATTCAGT, GCTGAATCGGTTCAGC, GCTGAACCGATTCAGC

Regulated gene orthologs, most conserved first:
- fruB (Fructose-specific phosphocarrier protein HPr (EC 2.7.1.69) / PTS system, fructose-specific IIA component (EC 2.7.1.69)): 10 of 10 genomes (VV20200, VPA0813, VCA0518, PBPRA1573, VF_A0942, VAS14_01981, VSAL_II0090, VSAK1_22769, VS_II1032, VIBHAR_05958)
- fruK (1-phosphofructokinase (EC 2.7.1.56)): 10 of 10 genomes (VV20199, VPA0812, VCA0517, PBPRA1574, VF_A0941, VAS14_01986, VSAL_II0091, VSAK1_22764, VS_II1033, VIBHAR_05959)
- fruA (PTS system, fructose-specific IIB component (EC 2.7.1.69) / PTS system, fructose-specific IIC component (EC 2.7.1.69)): 10 of 10 genomes (VV20198, VPA0811, VCA0516, PBPRA1575, VF_A0940, VAS14_01991, VSAL_II0092, VSAK1_22759, VS_II1034, VIBHAR_05960)
- fruR (Fructose operon transcriptional regulator FruR, LacI family): 10 of 10 genomes (VV20201, VPA0814, VCA0519, PBPRA1572, VF_A0943, VAS14_01976, VSAL_II0089, VSAK1_22774, VS_II1031, VIBHAR_05957)

Regulog: FruR - Vibrionales
Biological process: Fructose utilization
Effector: Fructose-1-phosphate; Fructose-1,6-diphosphate
Regulator family: LacI
